References for The MICOS Complex Component, Mic60 (Mic60) Family (TC 9.B.216)
============================================================

Alkhaja, A.K., D.C. Jans, M. Nikolov, M. Vukotic, O. Lytovchenko, F. Ludewig, W. Schliebs, D. Riedel, H. Urlaub, S. Jakobs, and M. Deckers. (2012). MINOS1 is a conserved component of mitofilin complexes and required for mitochondrial function and cristae organization. Mol. Biol. Cell 23: 247-257.
Cho, B., H.M. Cho, Y. Jo, H.D. Kim, M. Song, C. Moon, H. Kim, K. Kim, H. Sesaki, I.J. Rhyu, H. Kim, and W. Sun. (2017). Constriction of the mitochondrial inner compartment is a priming event for mitochondrial division. Nat Commun 8: 15754.
Michaud, M., V. Gros, M. Tardif, S. Brugière, M. Ferro, W.A. Prinz, A. Toulmay, J. Mathur, M. Wozny, D. Falconet, E. Maréchal, M.A. Block, and J. Jouhet. (2016). AtMic60 Is Involved in Plant Mitochondria Lipid Trafficking and Is Part of a Large Complex. Curr. Biol. 26: 627-639.
Ott, C., E. Dorsch, M. Fraunholz, S. Straub, and V. Kozjak-Pavlovic. (2015). Detailed analysis of the human mitochondrial contact site complex indicate a hierarchy of subunits. PLoS One 10: e0120213.
Tarasenko, D., M. Barbot, D.C. Jans, B. Kroppen, B. Sadowski, G. Heim, W. Möbius, S. Jakobs, and M. Meinecke. (2017). The MICOS component Mic60 displays a conserved membrane-bending activity that is necessary for normal cristae morphology. J. Cell Biol. 216: 889-899.